Organism: Shewanella loihica (strain ATCC BAA-1088 / PV-4)

Sub-pathway: heme O from protoheme
Step 1 of 1: Protoheme IX farnesyltransferase 1, gene cyoE1 (Shew_0117), UniProt A3Q941, EC 2.5.1.141
  heme b + (2E,6E)-farnesyl diphosphate + H2O = Fe(II)-heme o + diphosphate [RHEA:28070]
  Location: Cell inner membrane; Multi-pass membrane protein
  Evidence for the pathway: by sequence model
Step 1 of 1: Protoheme IX farnesyltransferase 2, gene cyoE2 (Shew_0370), UniProt A3Q9U4, EC 2.5.1.141
  heme b + (2E,6E)-farnesyl diphosphate + H2O = Fe(II)-heme o + diphosphate [RHEA:28070]
  Location: Cell inner membrane; Multi-pass membrane protein
  Evidence for the pathway: by sequence model

Pathway: heme O biosynthesis (porphyrin-containing compound metabolism) in Shewanella loihica (strain ATCC BAA-1088 / PV-4).
